# Putative fluoride ion transporter CrcB (crcB, b0624, UniProt P37002)

Organism: Escherichia coli K-12 MG1655
General function: inorganic anion transport
Specific function: Important for reducing fluoride concentration in the cell, thus reducing its toxicity.

## Gene Ontology
Function: inorganic anion transmembrane transporter activity; inorganic anion transport; integral component of plasma membrane; plasma membrane